MNXR134049: 6-phosphofructo-2-kinase

Reaction: 2'(3')-O-(N-Methylanthraniloyl)-ADP + beta-D-fructose 2,6-bisphosphate = 2'(3')-O-(N-Methylanthraniloyl)-ATP + keto-D-fructose 6-phosphate
Not balanced or not checked.
Compounds:
- 2'(3')-O-(N-Methylanthraniloyl)-ADP (MNXM165562; sabiorkM:24736)
- beta-D-fructose 2,6-bisphosphate (MNXM739220; chebi:58579), C6H10O12P2, charge -4, SMILES O=P([O-])([O-])OC[C@H]1O[C@@](CO)(OP(=O)([O-])[O-])[C@@H](O)[C@@H]1O
- 2'(3')-O-(N-Methylanthraniloyl)-ATP (MNXM165563; sabiorkM:24683)
- keto-D-fructose 6-phosphate (MNXM89629; chebi:57579), C6H11O9P, charge -2, SMILES O=C(CO)[C@@H](O)[C@H](O)[C@H](O)COP(=O)([O-])[O-]
EC numbers: 2.7.1.105 (6-phosphofructo-2-kinase)

The same reaction in each source database:
- SABIO-RK 9843: D-Fructose 6-phosphate + 2'(3')-O-(N-Methylanthraniloyl)-ATP = D-Fructose 2,6-bisphosphate + 2'(3')-O-(N-Methylanthraniloyl)-ADP
